Nalbuphine
organism not stated, Comparative Toxicogenomics Database, MeSH D009266

Interactions in context:
- Nalbuphine binds to and results in increased activity of OPRK1 protein (PMID 15810761, 16517095, 17391744)
- Nalbuphine binds to and results in decreased activity of OPRM1 protein (PMID 15810761)
- Nalbuphine binds to and results in increased activity of OPRM1 protein (PMID 16517095)
